Reaction: H+ + NADPH + Testosterone <-> NADP+ + Androst-4-ene-3alpha,17beta-diol (SABIO-RK)

Mus musculus: 3(or 17)alpha-hydroxysteroid dehydrogenase (EC 1.1.1.209), Akr1c21 (Q91WR5). Source: Characterization of two isoforms of mouse 3(17)alpha-hydroxysteroid dehydrogenases of the aldo-keto reductase family (PMID 15577209).
  - H+ + NADPH + Testosterone => NADP+ + Androst-4-ene-3alpha,17beta-diol; tissue kidney; rate law Michaelis-Menten; recombinant; pH 7, 25 °C; kcat/Km(Testosterone) 1.667e+04 M^-1 s^-1, Km(Testosterone) 9e-07 M, kcat 0.015 s^-1, concentration(NADPH) 0.0001 M
  - Testosterone + H+ + NADPH => NADP+ + Androst-4-ene-3alpha,17beta-diol; tissue kidney; rate law Michaelis-Menten; recombinant; pH 7, 25 °C; kcat/Km(Testosterone) 3.333e+04 M^-1 s^-1, concentration(NADPH) 0.0001 M, kcat 0.01333 s^-1, Km(Testosterone) 5e-07 M